p2rx3a (ZFIN:ZDB-GENE-000427-3)
Organism: Danio rerio
Type: Gene Ontology causal activity model

Annotated activities:
- p2rx3a has extracellularly ATP-gated monoatomic cation channel activity [direct assay: PMID 10987841]
- p2rx3a acts causally upstream of or within neurogenesis [mutant phenotype: PMID 19529983]
- p2rx3a acts causally upstream of or within monoatomic cation transport [direct assay: PMID 10987841]
Other statements:
- p2rx3a (located in membrane) [sequence similarity: PMID 10987841]